ModelSEED biochemistry: EC 1.5.3

50 reactions.

tRNA containing 5-carboxymethylaminomethyl-2-thiouridine:oxygen oxidoreductase (rxn13976): H2O + O2 + tRNA containing cnm5s2U <=> H2O2 + Glyoxalate + tRNA containing 5-aminomethyl-2-thiouridine. EC 1.5.3.-; KEGG R08702; also called tRNA containing 5-carboxymethylaminomethyl-2-thiouridine:oxygenoxidoreductase
4-methylaminobutyrate oxidase (demethylating) (rxn23355): H2O + O2 + 4-Methylaminobutyrate => H2O2 + Formaldehyde + GABA. EC 1.5.3.-, 1.5.3.19; KEGG R10102; MetaCyc RXN-13067; Rhea 33907, 33908, 33909, 33910; also called 4-methylaminobutanoate:oxygen oxidoreductase (demethylating); 4-methylaminobutanoate:oxygen oxidoreductase (formaldehyde-forming)
N-alkylglycine oxidase (rxn23600): H2O + O2 + N-Alkylglycine <=> H2O2 + Glyoxalate + Alkylamines. EC 1.5.3.-, 1.5.3.20; MetaCyc RXN-13339; not balanced as written (MI:C:1/H:2)
unnamed reaction (rxn44039): H2O + O2 + monomethyl proline => H2O2 + Formaldehyde + L-Proline. EC 1.5.3.-; MetaCyc R502-RXN
sarcosine:oxygen oxidoreductase (demethylating) (rxn00433): H2O + O2 + Sarcosine => H2O2 + Glycine + Formaldehyde. EC 1.5.3.1; KEGG R00610; MetaCyc SARCOX-RXN; BiGG SARCO, SARCOX; Rhea 13313, 13314, 13315, 13316; also called sarcosine oxidase
SARCOX-RXN (rxn31075): H2O + O2 + Sarcosine => H2O2 + Glycine + Formaldehyde. EC 1.5.3.1; KEGG R00610; MetaCyc SARCOX-RXN; BiGG SARCO, SARCOX; Rhea 13313, 13314, 13315, 13316; also called Sarcosine:oxygen oxidoreductase (demethylating); sarcosine oxidase; sarcosine:oxygen oxidoreductase (demethylating); obsolete duplicate of rxn00433
N-Methyl-L-amino-acid:oxygen oxidoreductase (demethylating) (rxn05954): H2O + O2 + N-Methyl-L-amino acid <=> H2O2 + Formaldehyde + L-Amino acid. EC 1.5.3.2; KEGG R01264; Rhea 11472, 11473, 11474, 11475
N-methyl-tryptophan oxidase (rxn08965): H2O + O2 + N-Methyltryptophan <=> H2O2 + Formaldehyde + L-Tryptophan. EC 1.5.3.2; MetaCyc RXN0-301; BiGG MTRPO, MTRPOX; also called N-methyltryptophan oxidase
N-methyl-L-amino-acid oxidase (rxn20236): H2O + O2 + N-Methyl-L-Amino-Acids <=> H2O2 + Formaldehyde + L-Amino-Acids. EC 1.5.3.2; MetaCyc N-METHYL-L-AMINO-ACID-OXIDASE-RXN; also called N-methyl-L-amino-acid:oxygen oxidoreductase (demethylating); N-methylamino acid oxidase; demethylase
unnamed reaction (rxn43012): H2O + O2 + Abrine => H2O2 + Formaldehyde + L-Tryptophan. EC 1.5.3.2; MetaCyc RXN0-301; Rhea 28006, 28007, 28008, 28009
N6-Methyl-L-lysine:oxygen oxidoreductase (demethylating) (rxn00434): H2O + O2 + N6-Methyl-L-lysine => H2O2 + L-Lysine + Formaldehyde. EC 1.5.3.4; KEGG R00612; MetaCyc N6-METHYL-LYSINE-OXIDASE-RXN; Rhea 23200, 23201, 23202, 23203; also called 6-N-methyl-L-lysine:oxygen oxidoreductase (demethylating); N6-methyl-lysine oxidase; N6-methyllysine oxidase; epsilon-N-methyllysine demethylase
(S)-6-Hydroxynicotine:oxygen oxidoreductase (rxn02292): H2O + O2 + (S)-6-Hydroxynicotine => H2O2 + 6-Hydroxypseudooxynicotine. EC 1.5.3.5; KEGG R03202; MetaCyc S-6-HYDROXYNICOTINE-OXIDASE-RXN; Rhea 11880, 11881, 11882, 11883; also called (S)-6-hydroxynicotine oxidase; 6-hydroxy-L-nicotine oxidase; 6-hydroxy-L-nicotine:oxygen oxidoreductase; L-6-hydroxynicotine oxidase
(R)-6-hydroxynicotine:oxygen oxidoreductase (rxn04956): H2O + O2 + (R)-6-Hydroxynicotine => H2O2 + 6-Hydroxypseudooxynicotine. EC 1.5.3.6; KEGG R07170; MetaCyc R-6-HYDROXYNICOTINE-OXIDASE-RXN; Rhea 10012, 10013, 10014, 10015; also called (R)-6-hydroxynicotine oxidase; 6-hydroxy-D-nicotine oxidase; D-6-hydroxynicotine oxidase
L-Pipecolate:oxygen 1,6-oxidoreductase (rxn01580): O2 + L-Pipecolate => H2O2 + H+ + delta1-Piperideine-6-L-carboxylate. EC 1.5.3.7; KEGG R02204; MetaCyc L-PIPECOLATE-OXIDASE-RXN; BiGG LPCOXc; Rhea 11992, 11993, 11994, 11995; also called L-pipecolate oxidase; L-pipecolic acid oxidase; pipecolate oxidase
pipecolate oxidase (rxn20015): O2 + L-Pipecolate => H2O2 + H+ + delta1-Piperideine-6-L-carboxylate. EC 1.5.3.7; KEGG R02204; MetaCyc L-PIPECOLATE-OXIDASE-RXN; BiGG LPCOXc; Rhea 11992, 11993, 11994, 11995; also called L-Pipecolate:oxygen 1,6-oxidoreductase; L-pipecolate oxidase; L-pipecolate:oxygen 1,6-oxidoreductase; L-pipecolic acid oxidase; obsolete duplicate of rxn01580, rxn20016
pipecolate oxidase (rxn20016): O2 + L-Pipecolate => H2O2 + H+ + delta1-Piperideine-6-L-carboxylate. EC 1.5.3.7; KEGG R02204; MetaCyc L-PIPECOLATE-OXIDASE-RXN; BiGG LPCOXc; Rhea 11992, 11993, 11994, 11995; also called L-Pipecolate:oxygen 1,6-oxidoreductase; L-pipecolate oxidase; L-pipecolate:oxygen 1,6-oxidoreductase; L-pipecolic acid oxidase; obsolete duplicate of rxn01580, rxn20015
N,N-Dimethylglycine:oxygen oxidoreductase (demethylating) (rxn01141): H2O + O2 + Dimethylglycine => H2O2 + Formaldehyde + Sarcosine. EC 1.5.3.10; KEGG R01564; MetaCyc DIMETHYLGLYCINE-OXIDASE-RXN; Rhea 17077, 17078, 17079, 17080; also called dimethylglycine oxidase
N1-acetylspermine:oxygen oxidoreductase (3-acetamidopropanal-forming) (rxn02752): H2O + O2 + N1-Acetylspermine => H2O2 + N1-Acetylspermidine + 3-Aminopropanal. EC 1.5.3.11, 1.5.3.13, 1.5.3.16, 1.5.3.17; KEGG R03899; MetaCyc POLYAMINE-OXIDASE-RXN, RXN-12090, RXN-9940; BiGG POLYAO2, U65; Rhea 16133, 16134, 16135, 16136; also called AtPAO3; Fms1; N1-Acetylspermidine:oxygen oxidoreductase (deaminating); Polyamine oxidase
Polyamine oxidase (rxn09878): H2O + O2 + N1-Acetylspermidine => H2O2 + 3-Aminopropanal + N-Acetylputrescine. EC 1.5.3.11; BiGG POLYAO, U62; Rhea 26027, 26028, 26029, 26030
Polyamine oxidase (rxn20599): H2O + O2 + N1-Acetylspermine => H2O2 + N1-Acetylspermidine + 3-Aminopropanal. EC 1.5.3.11, 1.5.3.13, 1.5.3.16, 1.5.3.17; KEGG R03899; MetaCyc POLYAMINE-OXIDASE-RXN, RXN-12090, RXN-9940; BiGG POLYAO2, U65; Rhea 16133, 16134, 16135, 16136; also called AtPAO3; Fms1; N1-Acetylspermidine:oxygen oxidoreductase (deaminating); N1-acetylspermine:oxygen oxidoreductase (3-acetamidopropanal-forming); obsolete duplicate of rxn02752, rxn20600, rxn30748
Polyamine oxidase (rxn20600): H2O + O2 + N1-Acetylspermine => H2O2 + N1-Acetylspermidine + 3-Aminopropanal. EC 1.5.3.11, 1.5.3.13, 1.5.3.16, 1.5.3.17; KEGG R03899; MetaCyc POLYAMINE-OXIDASE-RXN, RXN-12090, RXN-9940; BiGG POLYAO2, U65; Rhea 16133, 16134, 16135, 16136; also called AtPAO3; Fms1; N1-Acetylspermidine:oxygen oxidoreductase (deaminating); N1-acetylspermine:oxygen oxidoreductase (3-acetamidopropanal-forming); obsolete duplicate of rxn02752, rxn20599, rxn30748
POLYAMINE-OXIDASE-RXN (rxn30748): H2O + O2 + N1-Acetylspermine => H2O2 + N1-Acetylspermidine + 3-Aminopropanal. EC 1.5.3.11, 1.5.3.13, 1.5.3.16, 1.5.3.17; KEGG R03899; MetaCyc POLYAMINE-OXIDASE-RXN, RXN-12090, RXN-9940; BiGG POLYAO2, U65; Rhea 16133, 16134, 16135, 16136; also called AtPAO3; Fms1; N1-Acetylspermidine:oxygen oxidoreductase (deaminating); N1-acetylspermine:oxygen oxidoreductase (3-acetamidopropanal-forming); obsolete duplicate of rxn02752, rxn20599, rxn20600
Dihydrosanguinarine:oxygen oxidoreductase (rxn03218): O2 + H+ + Dihydrosanguinarine => H2O2 + Sanguinarine. EC 1.5.3.12; KEGG R04703; MetaCyc 1.5.3.12-RXN; Rhea 16621, 16622, 16623, 16624; also called dihydrobenzophenanthridine oxidase; dihydrobenzophenanthridine:oxygen oxidoreductase
Dihydrochelirubine:oxygen oxidoreductase (rxn03220): O2 + H+ + Dihydrochelirubine => H2O2 + Chelirubine. EC 1.5.3.12; KEGG R04706; MetaCyc RXN-9275; Rhea 18573, 18574, 18575, 18576; also called dihydrobenzophenanthridine oxidase; dihydrobenzophenanthridine:oxygen oxidoreductase
dihydromacarpine:oxygen oxidoreductase (rxn03261): O2 + H+ + Dihydromacarpine => H2O2 + Macarpine. EC 1.5.3.12; KEGG R04768; MetaCyc RXN-8183; Rhea 11288, 11289, 11290, 11291; also called dihydrobenzophenanthridine oxidase; dihydrobenzophenanthridine:oxygen oxidoreductase
dihydrobenzophananthridine oxidase (rxn40748): O2 + H+ + 12,13-dihydrochelerythrine => H2O2 + Chelerythrine. EC 1.5.3.12; MetaCyc RXN-15542
N1-acetylspermidine:oxygen oxidoreductase (3-acetamidopropanal-forming) (rxn15944): H2O + O2 + N1-Acetylspermidine => H2O2 + Putrescine + 3-Acetamidopropanal. EC 1.5.3.13, 1.5.3.17; KEGG R09074; MetaCyc RXN-12091, RXN-9942; Rhea 25812, 25813, 25814, 25815; also called non-specific polyamine oxidase
RXN-10460.c (rxn20933): H2O + O2 + N1,N12-Diacetylspermine => H2O2 + N1-Acetylspermidine + 3-Acetamidopropanal. EC 1.5.3.13; MetaCyc RXN-10460; Rhea 25868, 25869, 25870, 25871
spermidine:(acceptor) oxidoreductase (rxn01401): H2O + O2 + Spermidine => H2O2 + 4-Aminobutanal + 1,3-Propanediamine. EC 1.5.3.14, 1.5.99.6; KEGG R01914; MetaCyc RXN-10747; Rhea 25820, 25821, 25822, 25823; also called MPAO; maize PAO; polyamine oxidase (propane-1,3-diamine-forming); spermidine dehydrogenase
RXN-10465.c (rxn20938): H2O + O2 + N1-Acetylspermine => H2O2 + 1,3-Propanediamine + 10-oxo-5,9-diazaundecanal. EC 1.5.3.14; MetaCyc RXN-10465; Rhea 25996, 25997, 25998, 25999
RXN-10465.e (rxn20939): H2O + O2 + N1-Acetylspermine => H2O2 + 1,3-Propanediamine + 10-oxo-5,9-diazaundecanal. EC 1.5.3.14; MetaCyc RXN-10465; Rhea 25996, 25997, 25998, 25999; obsolete duplicate of rxn20938
maize PAO (rxn21097): H2O + O2 + Spermidine => H2O2 + 4-Aminobutanal + 1,3-Propanediamine. EC 1.5.3.14, 1.5.99.6; KEGG R01914; MetaCyc RXN-10747; Rhea 25820, 25821, 25822, 25823; also called MPAO; Spermidine:(acceptor) oxidoreductase; polyamine oxidase (propane-1,3-diamine-forming); spermidine dehydrogenase; obsolete duplicate of rxn01401, rxn33467, rxn34581
RXN-6421.c (rxn24156): H2O + O2 + Spermine => H2O2 + 1,3-Propanediamine + 1-(3-aminopropyl)-4-aminobutanal. EC 1.5.3.14; MetaCyc RXN-6421; Rhea 25824, 25825, 25826, 25827
RXN-6421.e (rxn24157): H2O + O2 + Spermine => H2O2 + 1,3-Propanediamine + 1-(3-aminopropyl)-4-aminobutanal. EC 1.5.3.14; MetaCyc RXN-6421; Rhea 25824, 25825, 25826, 25827; obsolete duplicate of rxn24156, rxn30872
RXN-6421 (rxn30872): H2O + O2 + Spermine => H2O2 + 1,3-Propanediamine + 1-(3-aminopropyl)-4-aminobutanal. EC 1.5.3.14; MetaCyc RXN-6421; Rhea 25824, 25825, 25826, 25827; obsolete duplicate of rxn24156, rxn24157
Spermidine:(acceptor) oxidoreductase (rxn33467): H2O + O2 + Spermidine => H2O2 + 4-Aminobutanal + 1,3-Propanediamine. EC 1.5.3.14, 1.5.99.6; KEGG R01914; MetaCyc RXN-10747; Rhea 25820, 25821, 25822, 25823; also called MPAO; maize PAO; polyamine oxidase (propane-1,3-diamine-forming); spermidine dehydrogenase; obsolete duplicate of rxn01401, rxn21097, rxn34581
spermidine dehydrogenase (rxn34581): H2O + O2 + Spermidine => H2O2 + 4-Aminobutanal + 1,3-Propanediamine. EC 1.5.3.14, 1.5.99.6; KEGG R01914; MetaCyc RXN-10747; Rhea 25820, 25821, 25822, 25823; also called MPAO; Spermidine:(acceptor) oxidoreductase; maize PAO; polyamine oxidase (propane-1,3-diamine-forming); obsolete duplicate of rxn01401, rxn21097, rxn33467
N8-acetylspermidine:oxygen oxidoreductase (propane-1,3-diamine-forming) (rxn15945): H2O + O2 + N8-Acetylspermidine => H2O2 + 1,3-Propanediamine + N4-Acetylaminobutanal. EC 1.5.3.15; KEGG R09075; MetaCyc RXN-10463; Rhea 25972, 25973, 25974, 25975; also called N8-acetylspermidine oxidase (propane-1,3-diamine-forming)
spermidine:oxygen oxidoreductase (spermidine-forming) (rxn13388): H2O + O2 + Spermine => H2O2 + Spermidine + 3-Aminopropanal. EC 1.5.3.16, 1.5.3.17; KEGG R09076; MetaCyc 1.5.3.17-RXN, RXN-9015; BiGG POLYAO3; Rhea 25804, 25805, 25806, 25807; also called AtPAO1; AtPAO3; AtPAO4; Fms1
AtPAO1 (rxn17248): H2O + O2 + Spermine => H2O2 + Spermidine + 3-Aminopropanal. EC 1.5.3.16, 1.5.3.17; KEGG R09076; MetaCyc 1.5.3.17-RXN, RXN-9015; BiGG POLYAO3; Rhea 25804, 25805, 25806, 25807; also called AtPAO3; AtPAO4; Fms1; PAOh1 (ambiguous); obsolete duplicate of rxn13388
RXN-10464.c (rxn20936): H2O + O2 + 1,5,9,13-tetraazatridecane => H2O2 + 3-Aminopropanal + Bis(3-aminopropyl)amine. EC 1.5.3.16; MetaCyc RXN-10464; Rhea 25816, 25817, 25818, 25819
RXN-10464.x (rxn20937): H2O + O2 + 1,5,9,13-tetraazatridecane => H2O2 + 3-Aminopropanal + Bis(3-aminopropyl)amine. EC 1.5.3.16; MetaCyc RXN-10464; Rhea 25816, 25817, 25818, 25819; obsolete duplicate of rxn20936
spermidine:oxygen oxidoreductase (3-aminopropanal-forming) (rxn15946): H2O + O2 + Spermidine => H2O2 + Putrescine + 3-Aminopropanal. EC 1.5.3.17; KEGG R09077; MetaCyc RXN-12089; Rhea 25808, 25809, 25810, 25811; also called AtPAO3; Fms1; non-specific polyamine oxidase; polyamine oxidase (ambiguous)
polyamine:oxygen oxidoreductase (3-aminopropanal or 3-acetamidopropanal-forming) (rxn22384): H2O + O2 + Spermidine => H2O2 + Putrescine + 3-Aminopropanal. EC 1.5.3.17; KEGG R09077; MetaCyc RXN-12089; Rhea 25808, 25809, 25810, 25811; also called AtPAO3; Fms1; non-specific polyamine oxidase; polyamine oxidase (ambiguous); obsolete duplicate of rxn15946
N1-acetylspermine:oxygen oxidoreductase (3-acetamidopropanal-forming) (rxn39432): H2O + O2 + N1-Acetylspermine => H2O2 + Spermidine + 3-Acetamidopropanal. EC 1.5.3.17; KEGG R03899; MetaCyc RXN-12090, RXN-9940; Rhea 25800, 25801, 25802, 25803
L-saccharopine:oxygen oxidoreductase (L-glutamate forming) (rxn16337): H2O + O2 + Saccharopine => L-Glutamate + H2O2 + Allysine. EC 1.5.3.18; KEGG R09495; MetaCyc RXN-10744; Rhea 28210, 28211, 28212, 28213; also called FAP2; L-saccharopine oxidase
4-methylaminobutanoate methylamidohydrolase (rxn40005): H2O + O2 + 4-Methylaminobutyrate => H2O2 + Methanamine + 4-Oxobutanoate. EC 1.5.3.21; KEGG R10101; MetaCyc RXN-13065; Rhea 33915, 33916, 33917, 33918; also called 4-methylaminobutanoate:oxygen oxidoreductase (methylamine-forming)
reduced coenzyme F420:oxygen oxidoreductase (rxn40354): O2 + 2 Reduced coenzyme F420 => 2 H2O + 2 Coenzyme F420. EC 1.5.3.22; KEGG R10602
unnamed reaction (rxn42219): O2 + 2 Reduced-Factor-F420 <=> 2 H2O + 2 Oxidized-Factor-F420. EC 1.5.3.22; MetaCyc RXN-14991
unnamed reaction (rxn44737): O2 + 2 Glyphosate => 2 Glyoxalate + 2 AMPA. EC 1.5.3.23; MetaCyc RXN-17950; Rhea 50744, 50745, 50746, 50747